Pentose phosphate pathway/ carbon fixation in an organism that the file does not name
Subsystem of OptFlux repository model iAK692, a genome-scale metabolic model of an organism that the file does not name. It holds 2 reactions and 1 gene.

1. SP0035, EC 4.1.2.22
   phosphate + fructose-6-phosphate -> H2O + D-erythrose-4-phosphate + acetylphosphate  (cytosol)
   Genes: SPLC1_S271390

2. SP0040, EC 4.1.2.9
   phosphate + D-xylulose-5-phosphate -> H2O + D-glyceraldehyde-3-phosphate + acetylphosphate  (cytosol)
   Genes: SPLC1_S271390